The Voltage-gated Ion Channel (VIC) Superfamily (TC 1.A.1)

Transporter Classification Database family. Class 1: Channels/Pores; subclass 1.A: α-Type Channels. Superfamily: VIC Superfamily.

Proteins of the VIC family are ion-selective channel proteins found in a wide range of bacteria, archaea, eukaryotes and viruses. They are often homo- or heterooligomeric structures with several dissimilar subunits (e.g., α1-α2-δ-β Ca2+ channels, αβ1β2 Na+ channels or (α)4-β K+ channels), but the channel and the primary receptor is usually associated with the α (or α1) subunit. Functionally characterized members are specific for K+, Na+ or Ca2+. The K+ channels usually consist of homotetrameric structures with each α-subunit possessing six transmembrane spanners (TMSs). Many voltage-sensitive K+ channels function with β-subunits that modify K+ channel gating. These nonintegral β-subunits are oxidoreductases that coassemble with the tetrameric α-subunits in the endoplasmic reticulum and remain tightly adherent to the α-subunit tetramer. The high resolution β-subunit structure is available (Gulbis et al., 1999). Non-homologous β-subunits of Na+ and Ca2+ channels function in regulation (Hanlon and Wallace, 2002).

The α subunits of the Ca2+ and Na+ channels are about four times as large as the K+ channel α-subunits and possess 4 units, each with 6 TMSs separated by a hydrophilic loop, for a total of 24 TMSs. These large channel proteins form heterotetrameric-unit structures equivalent to the homotetrameric structures of most K+ channels. All four units of the Ca2+ and Na+ channels are homologous to the single unit in the homotetrameric K+ channels. Ion flux via the eukaryotic channels is generally controlled by the transmembrane electrical potential (hence the designation, voltage-sensitive) although some are controlled by ligand or receptor binding. The 6 TMS VIC family members have a gating charge transfer center in the voltage sensors (Tao et al., 2010).

There are four known K+ channel families in mammals (humans): (1) The voltage dependent K+ channels designated as Kv channels, which consist of twelve subfamilies. (2) The two pore domain channels, the K2P, which consist of fourteen subfamilies. (3) The calcium activated K+ channels, KCa channels, which consist of five subfamilies. (4) The inward rectifier K+ channel, the Kir, which include seven subfamilies, designated Kir 1 - Kir 7 with fifteen members. G-protein coupled receptors (GPCRs) modulate a number of K+ channels. The most intensively studied and characterized are the K+ inward rectifier Kir 3 subfamily (Kir3.1-Kir3.4) (Gohar, 2006).

The erg or Kv11 (according to the new nomenclature) is a subfamily of the voltage-dependent K+ channel superfamily and includes three members: Kv11.1 (erg1), Kv11.2 (erg2) and Kv11.3 (erg3) channels. The most studied member of this subfamily is Kv11.1 that regulates the duration of the cardiac action potential. Mutations in this channel have been associated with cardiac arrhythmias and sudden death (Bronstein-Sitton, 2006).

Five types of Ca2+ channels are expressed in the CNS of mammals: The L-type (Cav1), N-type (Cav2.2), P/Q-type (Cav2.1), R-type (Cav2.3), and the T-type (Cav3). Each Cav channel is a multimeric protein composed of a pore forming α1 subunit and the auxiliary β (Cavβ), α2δ and γ subunits. There are four known Cavβ subunits, in addition to four α2δ subunits and eight γ subunits. The best characterized Ca2+ channels that are regulated by GPCRs are the N-type and the P/Q-type which have significant roles in neuronal communication. This mechanism is the basis of synaptic modulation caused by endogenous hormones as well as exogenously applied agents (such as analgesia caused by morphine). The identification of the types of Ca2+ channels that are modulated by GPCRs was enabled by the use of specific toxins: ω-Conotoxin GVIA for the N-type channels and ω-Agatoxin-IVA for the P/Q-type channels. Many Ca2+ channels are regulated by GPCRs (Gohar, 2006).

In type-2 diabetes, the tight link between glucose sensing and insulin secretion is impaired due to mutations in a KATP channel. K+ channels that are sensitive to ATP are plasma membrane protein complexes composed of four Kir6.2 (KCNJ11) pore-forming subunits surrounded by four SUR1 (sulphanylurea receptor, of the ABC superfamily) auxiliary subunits. These protein complexes sense the amount of glucose entering a beta cell in the pancreas since the activity of KATP channels depends on the amount of ATP in the cytoplasm, which in turn depends on the amount of glucose absorbed by the beta cell. The activity of KATP channels is negatively correlated to the amount of ATP. KATP channels are the main channels that are open during resting conditions. Closure of KATP channels by increased ATP concentrations leads to membrane depolarization, which causes opening of voltage dependent Ca2+ (Cav) channels, leading to Ca2+ influx. The main Cav channels that control insulin secretion are L-type channels of the Cav1 subfamily (Cav1.2 and/or Cav1.3) (Cherki et al., 2006).

Ion channelopathies are inherited diseases in which alterations in control of ion conductance through the central pore of ion channels impair cell function, leading to periodic paralysis, cardiac arrhythmia, renal failure, epilepsy, migraine and ataxia (Kullmann and Waxman, 2010). However, Sokolov et al. (2007) have shown that, in contrast with this well-established paradigm, three mutations in gating-charge-carrying arginine residues in an S4 segment of NaV1.4 (TC #1.A.1.10.4) that cause hypokalaemic periodic paralysis induce a hyperpolarization-activated cationic leak through the voltage sensor of the skeletal muscle NaV1.4 channel. This 'gating pore current' is active at the resting membrane potential and closed by depolarizations that activate the voltage sensor. It has similar permeability to Na+, K+ and Cs+, but the organic monovalent cations tetraethylammonium and N-methyl-D-glucamine are much less permeant. The inorganic divalent cations Ba2+, Ca2+ and Zn2+ are not detectably permeant and block the gating pore at millimolar concentrations. The results reveal gating pore current in naturally occurring disease mutations of an ion channel and show a clear correlation between mutations that cause gating pore current and hypokalemic periodic paralysis.

Several putative K+-selective channel proteins of the VIC family have been identified in prokaryotes. The structures of two of them, the 2 TMS voltage-insensitive KcsA K+ channel of Streptomyces lividans and the 6 TMS KvAP voltage-sensitive K+ channel of Aeropyrum pernix, have been solved to 3.2 Å resolution (TC #1.A.1.1.1 and 1.A.1.17.1, respectively) (Cuello et al., 2004; Doyle et al., 1998; Jiang et al., 2003a,b; Ruta et al., 2003). Both proteins possess four identical subunits, each with two transmembrane helices, arranged in the shape of an inverted teepee or cone, forming the channel. The cone cradles the 'selectivity filter' P domain in its outer end. The narrow selectivity filter is only 12 Å long, whereas the remainder of the channel is wider and lined with hydrophobic residues. The first TMS (S1) is at the contact interface between the voltage sensing and pore domains (Cuello et al., 2004). A large water-filled cavity and helix dipoles stabilize K+ in the pore. The selectivity filter has two bound K+ ions about 7.5 Å apart from each other. Ion conduction is proposed to result from a balance of electrostatic attractive and repulsive forces. Evolutionary relationships between K+ channels and certain K+:cation symporters has been reviewed and discussed (Durell et al., 1999).

KcsA channels twist around the axis of the pore. Conformational changes are prevented by an open-channel blocker, tetrabuthylammonium. Random clockwise and counterclockwise twisting in the range of several tens of degrees originate in the transmembrane domain and are transmitted to the cytoplasmic domain. This twisting motion may play a role in gating (Shimizu et al., 2008). This coupling suggests a mechanical interplay between the transmembrane and cytoplasmic domains.

The open-state conformation of the KcsA K+ channel has been studied using the Monte Carlo normal mode following simulations. Gating involves rotation and unwinding of the TM2 bundle, lateral movement of the TM2 helices away from the channel axis, and disappearance of the TM2 bundle. The open-state conformation of KcsA exhibits a wide inner vestibule, with a radius approximately 5-7 A and inner helices bent at the A98-G99 hinge. Computed conformational changes demonstrate that spin labeling and X-ray experiments illuminate different stages in gating: transition begins with clockwise rotation of the TM2 helices ending at a final state with the TM2 bend hinged near residues A98-G99. The concordance between the computational and experimental results provides atomic-level insight into the structural rearrangements of the channel's inner pore (Miloshevsky and Jordan, 2007).

The archaeal voltage-dependent K+ channel (TC #1.A.1.17.1) has been characterized (Ruta et al., 2003). It exhibits the properties of a classical neuronal K+ channel including structural conservation in the voltage sensor as revealed by specific high affinity tarantula venom toxin binding. This toxin evolved to inhibit animal Kv channels.

Three other bacterial VIC family channels have been characterized functionally. One is the 2 TMS LctB channel of Bacillus stearothermophilus (TC #1.A.1.1.2; Wolters et al., 1999), the second is the 6 TMS Kch channel of E. coli (TC #1.A.1.13.1; Ungar et al., 2001), and the third is the Bacillus halodurans 6 TMS voltage-gated Na+ channel (TC #1.A.1.14.1; Ren et al., 2001). This last-mentioned protein, called NaChBac, is most similar in sequence to voltage-gated Ca2+ channels (TC #1.A.1.11.1-3). A family of these 6 TMS voltage-gated Na+ channels (22-54% identical) is widespread in bacteria, suggesting a fundamental function (Koishi et al., 2004). These three proteins are all distantly related to KcsA of S. lividans, particularly LctB. Kch has been shown to form tetramers that may function to maintain the membrane potential in the early stationary phase of growth (Ungar et al., 2001).

In eukaryotes, each VIC family channel type has several subtypes based on pharmacological and electrophysiological data. Thus, there are six types of Ca2+ channels (L, N, P, Q, R and T). There are at least ten types of K+ channels, each responding in different ways to different stimuli: voltage-sensitive [Ka, Kv, Kvr, Kvs and Ksr], Ca2+-sensitive [BKCa, IKCa and SKCa] and receptor-coupled [KM and KACh+ channels (I, II, III, μ1, H1 and PN3). Cyclic nucleotide-responsive channels (families 1.A.1.4 and 1.A.1.5) contain centrally located CAP_ED domains, although the cyclic nucleotide regulatory properties have only been reported for family 1.A.5, not 1.A.4. Tetrameric channels from both prokaryotic and eukaryotic organisms are known in which each α-subunit possesses 2 TMSs rather than 6, and these two TMSs are homologous to TMSs 5 and 6 of the 6 TMS unit found in the voltage-sensitive channel proteins. KcsA of S. lividans is an example of such a 2 TMS channel protein. These channels may include the KNa (Na+-activated) and KVol (cell volume-sensitive) K+ channels, as well as distantly related channels such as the Tok1 K+ channel of yeast. The TWIK-1 and -2, TREK-1, TRAAK, and TASK-1 and -2 K+ channels all exhibit a duplicated 2 TMS unit and may therefore form a homodimeric channel. About 50 of these 4 TMS proteins are encoded in the C. elegans genome. Because of insufficient sequence similarity with proteins of the VIC family, inward rectifier K+ IRK channels (ATP-regulated; G-protein-activated) which possess a P domain and two flanking TMSs are placed in a distinct family (TC #1.A.2). However, substantial sequence similarity in the P region suggests that they are homologous. The β, γ, and δ subunits of VIC family members, when present, frequently play regulatory roles in channel activation/deactivation.

The function of voltage-dependent K+ channels is dependent on the negatively charged phosphodiester of phospholipid molecules. A non-voltage-dependent K+ channel does not exhibit the same dependence. It was proposed that the phospholipid membrane, by providing stabilizing interactions between positively charged voltage-sensor arginine residues and negatively charged lipid phosphodiester groups, provides an appropriate environment for the energetic stability and operation of the voltage-sensing machinery. The usage of arginine residues in voltage sensors is an adaptation to the phospholipid composition of cell membranes (Schmidt et al., 2006). The X-ray structure of a voltage-dependent K+ channel (Kv) can explain charge stabilization within the membrane and thus suggests the mechanism for coupling voltage-sensor movements to pore gating (Long et al., 2007).

Voltage-gated ion channels derive their voltage sensitivity from the movement of specific charged residues in response to a change in transmembrane potential. Several studies on mechanisms of voltage sensing in ion channels support the idea that these gating charges move through a well-defined permeation pathway. This gating pathway in a voltage-gated ion channel can also be mutated to transport free cations, including protons (Chanda and Chanda and Bezanilla, 2008). The discovery of proton channels homologous to voltage-sensing domains suggests that the same gating pathway is used by voltage-dependent proton transporters.

The voltage-sensing domains (VSDs) of K+ channels have been shown to undergo large rearrangements during gating, whereas the S4 segment remains positioned between the central pore and the remainder of the VSD in both states (Grabe et al., 2007). In the Shaker K+ channel (1.A.1.2.6), mutation of the first arginine residue of the S4 helix to a smaller uncharged residue makes the VSD permeable to ions in the resting conformation ('S4 down'). There are four omega pores per channel, consistent with one conduction path per VSD. Permeating ions from the extracellular medium enter the VSD at its peripheral junction with the pore domain, and then plunge into the core of the VSD in a curved conduction pathway (Tombola et al. 2007).

Amongst the nine voltage-gated K(+) channel (Kv) subunits expressed in Arabidopsis, AtKC1 does not seem to form functional Kv channels. Co-expression of AtKC1 (1.A.1.4.9), AKT1 (1.A.1.4.1) and/or KAT1 (1.A.1.4.7) genes in tobacco mesophyll protoplasts showed that AtKC1 remains in the endoplasmic reticulum unless it is co-expressed with AKT1 (Duby et al., 2008). Heteromeric AtKC1-AKT1 channels display functional properties different from those of homomeric AKT1 channels. In particular, the activation threshold voltage of the former channels is more negative than that of the latter ones preferred to AKT1-AKT1 homodimers during the process of tetramer assembly. Thus, AtKC1 is a Kv subunit, which downregulates the physiological activity of other Kv channel subunits (Duby et al., 2008).

Shaker-type K+ channels in plants display distinct voltage-sensing properties despite sharing sequence and structural similarity. For example, an Arabidopsis K+ channel (SKOR) and a tomato K+ channel (LKT1) share high amino acid sequence similarity and identical domain structures; however, SKOR conducts outward K+ current and is activated by positive membrane potentials (depolarization), whereas LKT1 conducts inward current and is activated by negative membrane potentials (hyperpolarization). The structural basis for the 'opposite' voltage-sensing properties of SKOR and LKT1 was determined in SKOR channel single amino acid mutations that converted the outward-conducting channel into an inward-conducting channel. Domain-swapping and random mutagenesis produced similar results, suggesting functional interactions between several regions of the SKOR protein that lead to specific voltage-sensing properties. Thus, dramatic changes in rectifying properties can be caused by single amino acid mutations.

The structure of the transmembrane regions of the bacterial cyclic nucleotide-regulated channel MlotiK1 (TC# 1.A.1.25.1), a non-voltage-gated 6 TM channel, has been determined (Clayton et al., 2008). The S1-S4 domain and its associated linker serve as a clamp to constrain the gate of the pore and possibly function in concert with ligand-binding domains to regulate the opening of the pore. Motions of the S6 inner helices can gate the ion conduction pathway at a position along the pore closer to the selectivity filter than the canonical helix bundle crossing.

Carbon monoxide (CO) is a lethal gas, but it is also a physiological signaling molecule capable of regulating a variety of proteins. Among them, large-conductance Ca2+- and voltage-gated K+ (Slo1 BK) channels, important in vasodilation and neuronal firing, have been suggested to be directly stimulated by CO. In fact, CO activates Slo1 BK channels (Hou et al, 2008) in the absence of Ca2+ in a voltage-sensor-independent manner. The stimulatory action of CO requires an aspartic acid and two histidine residues located in the cytoplasmic RCK1 domain. CO probably acts as a partial agonist for the high-affinity divalent cation sensor in the RCK1 domain of the Slo1 BK channel (1.A.1.3.2).

The generalized transport reaction catalyzed by members of the VIC family is:

cation (out) cation (in).